Apoptosis (cancer)
KEGG network variation map nt06231, Homo sapiens
Category: Disease view; Cancer signaling

[Members]
* Extrinsic apoptotic pathway (N00145): TNF -> TNFRSF1A -> (RIPK1+TRADD+TRAF2/5) -> FADD -> CASP8 -> (CASP3,CASP7)
* Crosstalk between extrinsic and intrinsic apoptotic pathways (N00146): (FASLG,TNFSF10) -> (FAS,TNFRSF10B) -> FADD -> (CASP8,CASP10) -> BID -> (BAX,BAK1) -> CYCS == APAF1 -> CASP9 -> (CASP3,CASP7)
* KSHV vFLIP to crosstalk between extrinsic and intrinsic apoptotic pathways (N00166): vFLIP -| CASP8P3
* KSHV vBCL2 to crosstalk between extrinsic and intrinsic apoptotic pathways (N00164): vBCL2 -| (BAX,BAK1)
* KSHV vIAP to crosstalk between extrinsic and intrinsic apoptotic pathways (N00165): vIAP -| CASP3
* Intrinsic apoptotic pathway (N00098): (PMAIP1,BBC3,BAD,BCL2L11) -| (BCL2,BCL2L1) -| (BAX,BAK1) -> CYCS == APAF1 -> CASP9 -> (CASP3,CASP7)
* BCL2-overexpression to intrinsic apoptotic pathway (N00100): BCL2* -| BAX -> CYCS == APAF1 -> CASP9 -> (CASP3,CASP7)
* Mutation-inactivated BAX to apoptotic pathway (N00099): BAX* // CYCS
* DCC-apoptotic pathway (N00101): CASP3 -> DCC -> (CASP9+APPL1) -> CASP3
* Loss of DCC to DCC-apoptotic pathway (N00102): CASP3 // DCC* // (CASP9+APPL1)
